TIM22 mitochondrial inner membrane twin-pore carrier translocase complex
Organism: Homo sapiens
Complex Portal accession: CPX-6124
Also called: TIMM22 complex; Mitochondrial import inner membrane translocase
Assembly: Heteropentadecamer

Mediates the insertion and lateral release of multi-spanning membrane precursor proteins into the mitochondrial inner membrane in a membrane potential-dependent manner following translocation into the mitochondrion. Most mitochondrial proteins are synthesized in the cytosol, imported into mitochondria, sorted to one of the four sub-mitochondrial compartments, where they function, and attain their functional native conformation, which is often facilitated by assembly into the membrane or a multi-protein complex.

Properties: Four transmembrane segments of TIMM22 together with a single transmembrane segment of TIMM29 constitute the transmembrane element at the centre of the TIMM22 complex. Each individual subunit of the hexameric TIMM9/10a (CPX-6125) and the TIMM9/10a/10b (CPX-6126) chaperones displays a helix-loop-helix fold. The six inner helices collectively form a donut-shape with a 14-16A diameter central hole.

Gene Ontology: mitochondrial inner membrane (GO:0005743); TIM22 mitochondrial import inner membrane insertion complex (GO:0042721); protein import into mitochondrial inner membrane (GO:0045039)

Components:
- TIMM10 (Mitochondrial import inner membrane translocase subunit Tim10, UniProt P62072), 6 copies
- AGK (Acylglycerol kinase, mitochondrial, UniProt Q53H12), 1 copy
- TIMM29 (Mitochondrial import inner membrane translocase subunit Tim29, UniProt Q9BSF4), 1 copy
- TIMM22 (Mitochondrial import inner membrane translocase subunit Tim22, UniProt Q9Y584), 1 copy
- TIMM10B (Mitochondrial import inner membrane translocase subunit Tim10 B, UniProt Q9Y5J6), 1 copy
- TIMM9 (Mitochondrial import inner membrane translocase subunit Tim9, UniProt Q9Y5J7), 5 copies

hu.MAP: huMAP3_02269.1
Evidence: physical interaction evidence used in manual assertion (ECO:0000353); wwpdb:7CGP
References: PMID 32901109